PLAUR
Type: protein
Organism: Homo sapiens
Identifier: Q03405
Protein name: Urokinase plasminogen activator surface receptor

Targets:
1. PLAUR up-regulates the activity of ITGB3 by binding. PMID 27383564
2. PLAUR up-regulates the activity of KRT1 by binding. PMID 14691569